Organism: Helicobacter pylori J99
EC: 3.2.2.30, 3.2.2.9
Specific function: Catalyzes the direct conversion of aminodeoxyfutalosine (AFL) into dehypoxanthine futalosine (DHFL) and adenine via the hydrolysis of the N-glycosidic bond; this reaction seems to represent an essential step in the menaquinone biosynthesis pathway in Helicobacter species. Also catalyzes the hydrolysis of 5'-methylthioadenosine (MTA) to adenine and 5'-methylthioribose. Can also probably use S-adenosylhomocysteine (SAH) as substrate, leading to adenine and S-ribosylhomocysteine. These other activities highlight the tremendous versatility of the enzyme, which also plays key roles in S-adenosylmethionine recycling and in the biosynthesis of the quorum-sensing molecule autoinducer-2.
Domains: PNP_UDP_1 (PF01048)

Pathways
Biosynthesis of cofactors (map01240); Biosynthesis of secondary metabolites (map01110); Cysteine and methionine metabolism (map00270); L-methionine biosynthesis via salvage pathway; menaquinone biosynthesis; Ubiquinone and other terpenoid-quinone biosynthesis (map00130)

Associated metabolites
5-Deoxy-D-ribose

Gene Ontology
Biological process: menaquinone biosynthetic process; nucleoside catabolic process; L-methionine salvage from methylthioadenosine
Molecular function: adenosylhomocysteine nucleosidase activity; methylthioadenosine nucleosidase activity; 6-amino-6-deoxyfutalosine hydrolase activity

References
PMID 9923682, PMID 20954236, PMID 22891633

Protein: Aminodeoxyfutalosine nucleosidase (gene MTNN, UniProt Q9ZMY2, HMDBP12340); also called AFL nucleosidase, Aminofutalosine nucleosidase, 5'-methylthioadenosine/S-adenosylhomocysteine nucleosidase, 6-amino-6-deoxyfutalosine N-ribosylhydrolase, MTA/SAH nucleosidase, MTAN